Glycan: Alginate
KEGG glycan G10593
Also called: Alginic acid; (LGulA)1 (ManA)1 (*)2

## Properties
Composition: (LGulA)1 (ManA)1 (*)2

## Classification
Compounds with biological roles > Carbohydrates > Polysaccharides > Heteropolysaccharides

## Comment
Polysaccharide consisting of ManA and LGulA.
There are several modes of glycoside bond.
Same as: C01768 D02324

## Cross-references
GlyTouCan: G68665QR
